Curated chemical-gene interactions, Comparative Toxicogenomics Database
Organism: Danio rerio

Effects on cell and tissue processes:
- the compound promotes the reaction [[Cadmium Chloride results in increased abundance of Cadmium] which results in decreased otolith development], in Embryo, Nonmammalian, Saccule and Utricle (PMID 37060951)

Compound: 2-aminoethyl diphenylborinate (MeSH C538758)
